Lysine biosynthesis in Clostridioides difficile 630
Subsystem of Larocque2014 - Metabolic reconstruction of Clostridium difficile pathogenic strain 630 (iMLTC806cdf) (BioModels MODEL1409240004), a genome-scale metabolic model of Clostridioides difficile 630. It holds 12 reactions.

- pyruvate + L-aspartate-semialdehyde -> H2O + (4S)-4-hydroxy-2,3,4,5-tetrahydro-(2S)-dipicolinate in the cytosol. dihydrodipicolinate synthase (EC 4.2.1.52, 4.3.3.7), no gene assigned.
- H+ + NADPH + (4S)-4-hydroxy-2,3,4,5-tetrahydro-(2S)-dipicolinate -> H2O + NADP+ + (S)-2,3,4,5-tetrahydrodipicolate in the cytosol. dihydrodipicolinate reductase (NADP+) (EC 1.3.1.26), no gene assigned.
- H2O + succinyl-CoA + (S)-2,3,4,5-tetrahydrodipicolate -> CoA + N-succinyl-2-amino-6-ketopimelate in the cytosol. 2,3,4,5-tetrahydropyridine-2,6-dicarboxylate N-succinyltransferase (EC 2.3.1.117), no gene assigned.
- L-glutamate + N-succinyl-2-amino-6-ketopimelate -> 2-oxoglutarate + N-succinyl-L,L-2,6-diaminopimelate in the cytosol. succinyldiaminopimelate transaminase (EC 2.6.1.17), no gene assigned.
- acetyl-CoA + H2O + 2-oxoglutarate <-> CoA + homocitrate in the cytosol. acetyl-CoA:2-oxoglutarate C-acetyltransferase (thioester-hydrolysing, carboxymethyl forming) (EC 2.3.3.14), no gene assigned.
- homocitrate <-> homoisocitrate in the cytosol. (R)-2-hydroxybutane-1,2,4-tricarboxylate hydro-lyase [(1R,2S)-1-hydroxybutane-1,2,4-tricarboxylate-forming] (EC 4.2.1.114), no gene assigned.
- NAD+ + homoisocitrate <-> CO2 + NADH + H+ + 2-oxoadipate in the cytosol. (1R,2S)-1-hydroxybutane-1,2,4-tricarboxylate:NAD+ oxidoreductase (decarboxylating) (EC 1.1.1.87, 1.1.1.286), no gene assigned.
- H2O + N-succinyl-L,L-2,6-diaminopimelate -> succinate + L,L-diaminopimelate in the cytosol. succinyl-diaminopimelate desuccinylase (EC 3.5.1.18), no gene assigned.
- L,L-diaminopimelate -> meso-diaminopimelate in the cytosol. diaminopimelate epimerase (EC 5.1.1.7), no gene assigned.
- ATP + meso-diaminopimelate + UDP-N-acetylmuramoyl-L-alanyl-D-glutamate -> phosphate + ADP + UDP-N-acetylmuramoyl-L-alanyl-D-glutamyl-meso-2,6-diaminopimelate in the cytosol. UDP-N-acetylmuramoyl-L-alanyl-D-glutamate:meso-2,6-diaminoheptanedioate ligase (EC 6.3.2.13), no gene assigned.
- meso-diaminopimelate -> CO2 + L-lysine in the cytosol. diaminopimelate decarboxylase (EC 4.1.1.20), no gene assigned.
- NADH + H+ + (4S)-4-hydroxy-2,3,4,5-tetrahydro-(2S)-dipicolinate -> NAD+ + (S)-2,3,4,5-tetrahydrodipicolate in the cytosol. dihydrodipicolinate reductase (NAD+) (EC 1.17.1.8), no gene assigned.